# NBPF15
Organism: Homo sapiens
Identifier: Q8N660
Protein name: NBPF family member NBPF15

Regulation collected from pathway and interaction resources:
AR (Androgen receptor) regulates transcription of NBPF15 [HTRIdb; PMID 20610535]
E2F4 (Transcription factor E2F4) regulates transcription of NBPF15 [HTRIdb; PMID 17531812]
ESR1 (Estrogen receptor) induces transcription of NBPF15 [DoRothEA-A, HTRI, HTRIdb, PAZAR, DoRothEA confidence A; PMID 19376833]
ESR2 (Estrogen receptor beta) induces transcription of NBPF15 [HTRI, HTRIdb, DoRothEA confidence D; PMID 19376833]
FOXP3 (Forkhead box protein P3) regulates transcription of NBPF15 [HTRIdb; PMID 20554955]
NR1I2 (Nuclear receptor subfamily 1 group I member 2) induces transcription of NBPF15 [HTRI, HTRIdb, DoRothEA confidence D; PMID 19129222]

Intercellular roles and location: intracellular